Betamethasone (JP19/USP/INN)
KEGG drug D00244
Also called: Celestone (TN); Rinderon (TN)

## Properties
- Formula: C22H29FO5
- Exact mass: 392.1999
- Mol weight: 392.46

## Efficacy
- Anti-inflammatory, Antirheumatic, Glucocorticoid receptor agonist

## Targets
- NR3C1 (GR)

## Pathways of the targets
- Neuroactive ligand-receptor interaction (hsa04080)

## Class
- Anti-inflammatory
- DG01955  Corticosteroid
- DG02068  Glucocorticoid
- Dermatological agent
- DG03243  Atopic dermatitis agent

## Classification
- Anatomical Therapeutic Chemical (ATC) classification > A ALIMENTARY TRACT AND METABOLISM > A07 ANTIDIARRHEALS, INTESTINAL ANTIINFLAMMATORY/ANTIINFECTIVE AGENTS > A07E INTESTINAL ANTIINFLAMMATORY AGENTS > A07EA Corticosteroids acting locally > A07EA04 Betamethasone
- Anatomical Therapeutic Chemical (ATC) classification > C CARDIOVASCULAR SYSTEM > C05 VASOPROTECTIVES > C05A AGENTS FOR TREATMENT OF HEMORRHOIDS AND ANAL FISSURES FOR TOPICAL USE > C05AA Corticosteroids > C05AA05 Betamethasone
- Anatomical Therapeutic Chemical (ATC) classification > D DERMATOLOGICALS > D07 CORTICOSTEROIDS, DERMATOLOGICAL PREPARATIONS > D07A CORTICOSTEROIDS, PLAIN > D07AC Corticosteroids, potent (group III) > D07AC01 Betamethasone
- Anatomical Therapeutic Chemical (ATC) classification > D DERMATOLOGICALS > D07 CORTICOSTEROIDS, DERMATOLOGICAL PREPARATIONS > D07X CORTICOSTEROIDS, OTHER COMBINATIONS > D07XC Corticosteroids, potent, other combinations > D07XC01 Betamethasone
- Anatomical Therapeutic Chemical (ATC) classification > H SYSTEMIC HORMONAL PREPARATIONS, EXCL. SEX HORMONES AND INSULINS > H02 CORTICOSTEROIDS FOR SYSTEMIC USE > H02A CORTICOSTEROIDS FOR SYSTEMIC USE, PLAIN > H02AB Glucocorticoids > H02AB01 Betamethasone
- Anatomical Therapeutic Chemical (ATC) classification > R RESPIRATORY SYSTEM > R01 NASAL PREPARATIONS > R01A DECONGESTANTS AND OTHER NASAL PREPARATIONS FOR TOPICAL USE > R01AD Corticosteroids > R01AD06 Betamethasone
- Anatomical Therapeutic Chemical (ATC) classification > R RESPIRATORY SYSTEM > R03 DRUGS FOR OBSTRUCTIVE AIRWAY DISEASES > R03B OTHER DRUGS FOR OBSTRUCTIVE AIRWAY DISEASES, INHALANTS > R03BA Glucocorticoids > R03BA04 Betamethasone
- Anatomical Therapeutic Chemical (ATC) classification > S SENSORY ORGANS > S01 OPHTHALMOLOGICALS > S01B ANTIINFLAMMATORY AGENTS > S01BA Corticosteroids, plain > S01BA06 Betamethasone
- Anatomical Therapeutic Chemical (ATC) classification > S SENSORY ORGANS > S01 OPHTHALMOLOGICALS > S01C ANTIINFLAMMATORY AGENTS AND ANTIINFECTIVES IN COMBINATION > S01CB Corticosteroids/antiinfectives/mydriatics in combination > S01CB04 Betamethasone
- Anatomical Therapeutic Chemical (ATC) classification > S SENSORY ORGANS > S02 OTOLOGICALS > S02B CORTICOSTEROIDS > S02BA Corticosteroids > S02BA07 Betamethasone
- Anatomical Therapeutic Chemical (ATC) classification > S SENSORY ORGANS > S03 OPHTHALMOLOGICAL AND OTOLOGICAL PREPARATIONS > S03B CORTICOSTEROIDS > S03BA Corticosteroids > S03BA03 Betamethasone
- Therapeutic category of drugs in Japan > 2  Agents affecting individual organs > 24  Hormones > 245  Adrenal hormone preparations > 2454  Fluorinated adrenocorticotropic hormones
- Drug groups > Anti-inflammatory > DG01955  Corticosteroid > DG02068  Glucocorticoid > DG00095  Betamethasone
- Drug groups > Dermatological agent > DG03243  Atopic dermatitis agent
- Drug classes > Anti-inflammatory > DG01955  Corticosteroid
- Drug classes > Dermatological agent > DG03243  Atopic dermatitis agent
- Target-based classification of drugs > Nuclear receptors > Estrogen like receptors > 3-Ketosteroid receptor > NR3C1 (GR)
- Drugs listed in the Japanese Pharmacopoeia > Chemicals

## Comment
- Same as: C06848
- Therapeutic category: 2454
- ATC code: A07EA04 C05AA05 D07AC01 D07XC01 H02AB01 R01AD06 R03BA04 S01BA06 S01CB04 S02BA07 S03BA03
- Chemical structure group: DG00095
- Product (DG00095): D00244<JP> D00972<JP> D01357<JP/US> D01637<JP/US> D02032<JP>
- Product (mixture): D04447<JP> D10300<US>

## Cross-references
- CAS: 378-44-9
- PubChem: 7847310
- ChEBI: 3077
- LigandBox: D00244
- J-GLOBAL: J2.038I
